Pathway figure: Autophagy and natural product regulation in OP
Paper: Pharmacological mechanism of natural products to treat osteoporosis: a focus on the autophagy. Chenglong Xin, et al. Front Pharmacol. 2025;16(NA). PMC12354655, F4
Possible Homo sapiens genes, matched automatically to the figure's text: MTOR, TFEB, CTNNB1, ATG5

Caption: Mechanisms of autophagy and natural product regulation in OP. The natural products can activate various intracellular signaling pathways, induce cellular autophagy, promote the activity and bone formation of BMSCs, OBs, and bone cells, inhibit the activity and bone resorption of OCs, and suppress the occurrence of OP. The potential of natural products in combating OP is evidenced by their ability to modulate autophagy. P38, P38 mitogen-activated protein kinase; ERK,extracellular signal-regulated kinase; JNK, c-Jun N-terminal kinase; PI3K, phosphatidylinositol 3-kinase; AKT, protein kinase B; AMPK, AMP-activated protein kinase; PKA, protein kinase A; CREB, cyclic adenosine monophosphate response element-binding protein; ROS, reactive oxygen species; P70S6K, protein 70 S6 kinase; NFkB, nuclear factor kappa-light-chain-enhancer of activated B cells; IkB, inhibitor of NF-κB; Wnt/βcatenin, Wnt/β-catenin pathway; Nrf2, NF-E2-related factor 2; ARE, antioxidant response element; ASPP2, apoptosis-stimulating protein of p53-2; RANK, receptor activator of nuclear factor kappa B; RANKL, receptor activator of nuclear factor kappa B ligand; P65, a protein subunit of NF-κB; P62/SQSTM1, Sequestosome 1; c-Fos, c-fos protein; NFATc1, nuclear factor of activated T-cells 1
